FR 173657
Mus musculus, Comparative Toxicogenomics Database, MeSH C105311

Interactions in context:
- FR 173657 inhibits the reaction [benazepril results in increased activity of PLG protein] (PMID 15339989)
- FR 173657 inhibits the reaction [benazepril results in decreased expression of SERPINE1 mRNA] (PMID 15339989)
